One lipid class (a kind of Glycerophosphoglycerols), from SwissLipids.
SMILES: *OCC(COP(OCC(CO)O)(=O)[O-])O*

Together, these records describe Monoacylmonoalkylglycerophosphoglycerol.